Type: synthetic organic

Targets:
1. 5-HT1B receptor [HTR1B] (antagonist, selective; pKd 8.6-9.2; human; PMID 10513577, 10452531)
2. 5-HT1D receptor [HTR1D] (antagonist, selective; pKd 8.6; human; PMID 10452531)

Ligand: [3H]GR 125,743